Complex: Per2-Hnf4(alpha) complex
Organism: Mus musculus
Source: CORUM 5.0

Subunits:
1. Hnf4a
2. Per2